Interaction between omav and Nrf2 pathway
Novel Nrf2-Inducer Prevents Mitochondrial Defects and Oxidative Stress in Friedreich’s Ataxia Models. Rosella Abeti, et al. Front Cell Neurosci. 2018;12:188. PMC6056642, F5

Interaction between omav and Nrf2 pathway. The Nrf2 transcription factor in cells is regulated by ubiquitination and proteosomal degradation through Keap1 protein. The increase of reactive oxygen species (ROS) in cell promotes its translocation to the nucleus where it binds the antioxidant responsive elements (ARE) favoring the transcription of the genes involved in the antioxidant response. Omav is a Nrf2 inducer promotes its activity by inhibiting Keap1 ubiquitinating activity and preventing Nrf2 degradation.

Automatic matches of the figure's words to Homo sapiens gene names (unchecked): GABPA, NFE2L2, KEAP1, MAF, MAFA, MAFB, MAFF, MAFG, MAFK
